Organism: Streptomyces avermitilis (strain ATCC 31267 / DSM 46492 / JCM 5070 / NBRC 14893 / NCIMB 12804 / NRRL 8165 / MA-4680)

Member: Pyridoxal 5'-phosphate synthase subunit PdxS, gene pdxS (SAV_6830), UniProt Q827U0, EC 4.3.3.6
  aldehydo-D-ribose 5-phosphate + D-glyceraldehyde 3-phosphate + L-glutamine = pyridoxal 5'-phosphate + L-glutamate + phosphate + 3 H2O + H(+) [RHEA:31507]
  Function: Catalyzes the formation of pyridoxal 5'-phosphate from ribose 5-phosphate (RBP), glyceraldehyde 3-phosphate (G3P) and ammonia. The ammonia is provided by the PdxT subunit. Can also use ribulose 5-phosphate and dihydroxyacetone phosphate as substrates, resulting from enzyme-catalyzed isomerization of RBP and G3P, respectively.
  Evidence for the pathway: by sequence model
Member: Pyridoxal 5'-phosphate synthase subunit PdxT, gene pdxT (SAV_6831), UniProt Q81ZV5, EC 4.3.3.6, 3.5.1.2
  aldehydo-D-ribose 5-phosphate + D-glyceraldehyde 3-phosphate + L-glutamine = pyridoxal 5'-phosphate + L-glutamate + phosphate + 3 H2O + H(+) [RHEA:31507]
  L-glutamine + H2O = L-glutamate + NH4(+) [RHEA:15889]
  Function: Catalyzes the hydrolysis of glutamine to glutamate and ammonia as part of the biosynthesis of pyridoxal 5'-phosphate. The resulting ammonia molecule is channeled to the active site of PdxS.
  Evidence for the pathway: by sequence model

Pathway: pyridoxal 5'-phosphate biosynthesis (cofactor biosynthesis) in Streptomyces avermitilis (strain ATCC 31267 / DSM 46492 / JCM 5070 / NBRC 14893 / NCIMB 12804 / NRRL 8165 / MA-4680).
